MNXR123433: reaction in the MetaNetX namespace

Reaction: 4-(3'-acetyl-5'-hydroxy-4'-oxo-1',4'-dihydronapthalen-2'-yl)-3-oxobutanoate-[PKS-acp] (MNXM147811) + H2O (WATER) = H(+) (MNXM1) + a holo acp domain within a [polyketide synthase] (MNXM3339) + 4-(3'-acetyl-5'-hydroxy-4'-oxo-1',4'-dihydronapthalen-2'-yl)-3-oxobutanoate (MNXM6102)
Mass and charge balanced.
Compounds:
- 4-(3'-acetyl-5'-hydroxy-4'-oxo-1',4'-dihydronapthalen-2'-yl)-3-oxobutanoate-[PKS-acp] (MNXM147811; metacycM:Actinorhodin-Intermediate-4), C30H37N3O13PS*2, charge -1, SMILES [*]N[C@@H](COP(=O)([O-])OCC(C)(C)[C@@H](O)C(=O)NCCC(=O)NCCSC(=O)CC(=O)CC1=C(C(C)=O)C(=O)C2=C(C=CC=C2O)C1)C([*])=O
- H2O (WATER; mnx:WATER), H2O, charge 0, SMILES [H]O[H]
- H(+) (MNXM1; mnx:PROTON), H, charge 1, SMILES [H+]
- a holo acp domain within a [polyketide synthase] (MNXM3339; metacycM:Polyketide-ACP-Proteins), C14H25N3O8PS*2, charge -1, SMILES [*]N[C@@H](COP(=O)([O-])OCC(C)(C)[C@@H](O)C(=O)NCCC(=O)NCCS)C([*])=O
- 4-(3'-acetyl-5'-hydroxy-4'-oxo-1',4'-dihydronapthalen-2'-yl)-3-oxobutanoate (MNXM6102; metacycM:CPD1A0-6104), C16H13O6, charge -1, SMILES CC(=O)C1=C(CC(=O)CC(=O)[O-])CC2=C(C1=O)C(O)=CC=C2
EC numbers: 3.1.2

The same reaction in each source database:
- MetaCyc RXN1A0-6307: 4-(3'-acetyl-5'-hydroxy-4'-oxo-1',4'-dihydronapthalen-2'-yl)-3-oxobutanoate-[PKS-acp] + H2O => 4-(3'-acetyl-5'-hydroxy-4'-oxo-1',4'-dihydronapthalen-2'-yl)-3-oxobutanoate + a holo acp domain within a [polyketide synthase] + H+
- ModelSEED rxn41906: H2O + Actinorhodin-Intermediate-4 = H+ + 4-(3'-acetyl-5'-hydroxy-4'-oxo-1',4'-dihydronapthalen-2'-yl)-3-oxobutanoate + Polyketide-ACP-Proteins
